Kdo-lipid A biosynthesis (Vibrio cholerae serogroup O1 El Tor)

Organisms with evidence: not recorded in this copy
Source: MetaCyc
The source copy stores no step order; order and directions below are inferred from shared metabolites.

Identifier: PWY-8378
Pathway class: Kdo-lipid A biosynthesis
Expected taxonomic range: Vibrionaceae

Reactions in order:
1. a myristoyl-[acp] + 4-O-phospho-α-Kdo-(2→6)-lipid IVA (Vibrio cholerae serogroup O1 El Tor) => C14:0--phospho-α-Kdo-(2→6)-lipid IVA (Vibrio cholerae serogroup O1 El Tor) + a soluble [acyl-carrier protein] (EC 2.3.1.241; RXN2G6Z-4)
   enzyme: myristoyl acyltransferase LpxL, gene not recorded
2. a (3R)-3-hydroxydodecanoyl-[acp] + C14:0--phospho-α-Kdo-(2→6)-lipid IVA (Vibrio cholerae serogroup O1 El Tor) => phospho-alpha-Kdo-lipid A (Vibrio cholerae serogroup O1 El Tor) + a soluble [acyl-carrier protein] (EC 2.3.1.243; RXN2G6Z-5)
   enzyme: 3-hydroxylauroyl transferase LpxN, gene not recorded
